Reaction: adenosine 3',5'-bisphosphate (MNXM1103458) + Heparan-sulfate-D-GlcNS (MNXM526217) = 3'-phosphoadenylyl sulfate (MNXM1104555) + HEPARIN-GLUCOSAMINE (MNXM526227)
Not balanced or not checked.
Compounds:
- adenosine 3',5'-bisphosphate (MNXM1103458; chebi:58343), C10H11N5O10P2, charge -4, SMILES NC1=NC=NC2=C1N=CN2[C@@H]1O[C@H](COP(=O)([O-])[O-])[C@@H](OP(=O)([O-])[O-])[C@H]1O
- Heparan-sulfate-D-GlcNS (MNXM526217; seedM:cpd27238), C62H88NO64S3*3, charge -6, SMILES [*][NH2+][C@@H](CO[C@@H]1OC[C@@H](O[C@@H]2O[C@H](CO)[C@H](O)[C@H](O[C@@H]3O[C@H](CO)[C@H](O)[C@H](O[C@@H]4O[C@H](C(=O)[O-])[C@@H](O[C@H]5O[C@H](CO)[C@@H](O[C@H]6O[C@@H](C(=O)[O-])[C@@H](O[C@H]7O[C@H](CO)[C@@H](O[C@H]8O[C@H](C(=O)[O-])[C@@H](O[C@H]9O[C@H](CO)[C@@H](O[C@H]%10O[C@@H](C(=O)[O-])[C@@H](O[*])[C@H](O)[C@H]%10O)[C@H](O)[C@H]9OS(=O)(=O)[O-])[C@H](O)[C@H]8O)[C@H](O)[C@H]7OS(=O)(=O)[O-])[C@H](O)[C@H]6O)[C@H](O)[C@H]5OS(=O)(=O)[O-])[C@H](O)[C@H]4O)[C@H]3O)[C@H]2O)[C@H](O)[C@H]1O)C([*])=O
- 3'-phosphoadenylyl sulfate (MNXM1104555; chebi:58339), C10H11N5O13P2S, charge -4, SMILES NC1=NC=NC2=C1N=CN2[C@@H]1O[C@H](COP(=O)([O-])OS(=O)(=O)[O-])[C@@H](OP(=O)([O-])[O-])[C@H]1O
- HEPARIN-GLUCOSAMINE (MNXM526227; seedM:cpd27210), C62H97N4O52*3, charge 0, SMILES [*][NH2+][C@@H](CO[C@@H]1OC[C@@H](O[C@@H]2O[C@H](CO)[C@H](O)[C@H](O[C@@H]3O[C@H](CO)[C@H](O)[C@H](O[C@@H]4O[C@H](C(=O)[O-])[C@@H](O[C@H]5O[C@H](CO)[C@@H](O[C@H]6O[C@@H](C(=O)[O-])[C@@H](O[C@H]7O[C@H](CO)[C@@H](O[C@H]8O[C@H](C(=O)[O-])[C@@H](O[C@H]9O[C@H](CO)[C@@H](O[C@H]%10O[C@@H](C(=O)[O-])[C@@H](O[*])[C@H](O)[C@H]%10O)[C@H](O)[C@H]9[NH3+])[C@H](O)[C@H]8O)[C@H](O)[C@H]7[NH3+])[C@H](O)[C@H]6O)[C@H](O)[C@H]5[NH3+])[C@H](O)[C@H]4O)[C@H]3O)[C@H]2O)[C@H](O)[C@H]1O)C([*])=O

The same reaction in each source database:
- ModelSEED: 3-phosphoadenylylsulfate + HEPARIN-GLUCOSAMINE = Adenosine 3-5-bisphosphate + 2 H+ + Heparan-sulfate-D-GlcNS

Names: heparan sulfate N-sulfotransferase; 3'-phosphoadenylyl-sulfate:N-desulfoheparin N-sulfotransferase; 3'-phosphoadenylyl-sulfate:[heparan sulfate]-glucosamine N-sulfotransferase; 3'-phosphoadenylyl-sulfate:heparitin N-sulfotransferase; 3'-phosphoadenylylsulfate:N-desulfoheparin sulfotransferase; HEPARITIN-SULFOTRANSFERASE-RXN.c; N-HSST; N-desulfoheparin sulfotransferase; N-heparan sulfate sulfotransferase; PAPS:DSH sulfotransferase; PAPS:N-desulfoheparin sulfotransferase; [heparan sulfate]-glucosamine N-sulfotransferase; desulfoheparin sulfotransferase; heparan sulfate 2-N-sulfotransferase; heparan sulfate N-deacetylase/N-sulfotransferase; heparan sulfate sulfotransferase; heparin N-sulfotransferase; heparitin sulfotransferase; HEPARITIN-SULFOTRANSFERASE-RXN.g
EC numbers: 2.8.2.8 ([heparan sulfate]-glucosamine N-sulfotransferase)
Source identifiers: ModelSEED rxn19888, ModelSEED rxn19889
MetaNetX MNXR175508
